Pathway: glycolysis
Organism: Brucella melitensis biotype 1 (strain ATCC 23456 / CCUG 17765 / NCTC 10094 / 16M)

Class: Carbohydrate degradation

Sub-pathway: D-glyceraldehyde 3-phosphate and glycerone phosphate from D-glucose
Step 2 of 4: Glucose-6-phosphate isomerase, gene pgi (BMEI1636), UniProt Q8YF86, EC 5.3.1.9
  alpha-D-glucose 6-phosphate = beta-D-fructose 6-phosphate [RHEA:11816]
  Location: Cytoplasm
  Evidence for the pathway: by sequence model

Sub-pathway: D-glyceraldehyde 3-phosphate from glycerone phosphate
Step 1 of 1: Triosephosphate isomerase, gene tpiA (BMEI0846), UniProt Q8YHF5, EC 5.3.1.1
  D-glyceraldehyde 3-phosphate = dihydroxyacetone phosphate [RHEA:18585]
  Location: Cytoplasm
  Evidence for the pathway: by sequence model

Sub-pathway: pyruvate from D-glyceraldehyde 3-phosphate
Step 2 of 5: Phosphoglycerate kinase, gene pgk (BMEI0309), UniProt Q8YIY0, EC 2.7.2.3
  (2R)-3-phosphoglycerate + ATP = (2R)-3-phospho-glyceroyl phosphate + ADP [RHEA:14801]
  Location: Cytoplasm
  Evidence for the pathway: by sequence model
Step 3 of 5: 2,3-bisphosphoglycerate-dependent phosphoglycerate mutase, gene gpmA (BMEII0248), UniProt Q8YDC9, EC 5.4.2.11
  (2R)-2-phosphoglycerate = (2R)-3-phosphoglycerate [RHEA:15901]
  Evidence for the pathway: by sequence model
Step 4 of 5: Enolase, gene eno (BMEI0851), UniProt Q8YHF0, EC 4.2.1.11
  (2R)-2-phosphoglycerate = phosphoenolpyruvate + H2O [RHEA:10164]
  Cofactors: Mg(2+)
  Location: Cytoplasm. Secreted. Cell surface
  Function: Catalyzes the reversible conversion of 2-phosphoglycerate (2-PG) into phosphoenolpyruvate (PEP). It is essential for the degradation of carbohydrates via glycolysis.
  Evidence for the pathway: by sequence model
